References for The Nicotinic Acetylcholine Receptor-targeting Alpha-Conotoxin (A-Conotoxin) Family (TC 8.B.32)

Alonso, D., Z. Khalil, N. Satkunanthan, and B.G. Livett. (2003). Drugs from the sea: conotoxins as drug leads for neuropathic pain and other neurological conditions. Mini Rev Med Chem 3: 785-787.
Cartier, G.E., D. Yoshikami, W.R. Gray, S. Luo, B.M. Olivera, and J.M. McIntosh. (1996). A new α-conotoxin which targets alpha3beta2 nicotinic acetylcholine receptors. J. Biol. Chem. 271: 7522-7528.
Guo, M., J. Yu, X. Zhu, D. Zhangsun, and S. Luo. (2021). Characterization of an α 4/7-Conotoxin LvIF from That Selectively Blocks α3β2 Nicotinic Acetylcholine Receptor. Mar Drugs 19:.
Kuryatov, A., F. Olale, J. Cooper, C. Choi, and J. Lindstrom. (2000). Human alpha6 AChR subtypes: subunit composition, assembly, and pharmacological responses. Neuropharmacology 39: 2570-2590.
Liu, Z., H. Li, N. Liu, C. Wu, J. Jiang, J. Yue, Y. Jing, and Q. Dai. (2012). Diversity and evolution of conotoxins in Conus virgo, Conus eburneus, Conus imperialis and Conus marmoreus from the South China Sea. Toxicon 60: 982-989.
Luo, S., D. Zhangsun, C.I. Schroeder, X. Zhu, Y. Hu, Y. Wu, M.M. Weltzin, S. Eberhard, Q. Kaas, D.J. Craik, J.M. McIntosh, and P. Whiteaker. (2014). A novel α4/7-conotoxin LvIA from Conus lividus that selectively blocks α3β2 vs. α6/α3β2β3 nicotinic acetylcholine receptors. FASEB J. 28: 1842-1853.
McIntosh, J.M., C. Dowell, M. Watkins, J.E. Garrett, D. Yoshikami, and B.M. Olivera. (2002). Alpha-conotoxin GIC from Conus geographus, a novel peptide antagonist of nicotinic acetylcholine receptors. J. Biol. Chem. 277: 33610-33615.
McIntosh, J.M., L. Azam, S. Staheli, C. Dowell, J.M. Lindstrom, A. Kuryatov, J.E. Garrett, M.J. Marks, and P. Whiteaker. (2004). Analogs of α-conotoxin MII are selective for alpha6-containing nicotinic acetylcholine receptors. Mol Pharmacol 65: 944-952.
Peng, C., S. Tang, C. Pi, J. Liu, F. Wang, L. Wang, W. Zhou, and A. Xu. (2006). Discovery of a novel class of conotoxin from Conus litteratus, lt14a, with a unique cysteine pattern. Peptides 27: 2174-2181.
Rashid, M.H., S. Mahdavi, and S. Kuyucak. (2013). Computational studies of marine toxins targeting ion channels. Mar Drugs 11: 848-869.
Robinson, S.D. and R.S. Norton. (2014). Conotoxin gene superfamilies. Mar Drugs 12: 6058-6101.
Shiembob, D.L., R.L. Roberts, C.W. Luetje, and J.M. McIntosh. (2006). Determinants of α-conotoxin BuIA selectivity on the nicotinic acetylcholine receptor beta subunit. Biochemistry 45: 11200-11207.
Teichert, R.W., E. López-Vera, J. Gulyas, M. Watkins, J. Rivier, and B.M. Olivera. (2006). Definition and characterization of the short alphaA-conotoxins: a single residue determines dissociation kinetics from the fetal muscle nicotinic acetylcholine receptor. Biochemistry 45: 1304-1312.
Teichert, R.W., R. Jacobsen, H. Terlau, D. Yoshikami, and B.M. Olivera. (2007). Discovery and characterization of the short kappaA-conotoxins: a novel subfamily of excitatory conotoxins. Toxicon 49: 318-328.
Turner, M., S. Eidemiller, B. Martin, A. Narver, J. Marshall, L. Zemp, K.A. Cornell, J.M. McIntosh, and O.M. McDougal. (2009). Structural basis for α-conotoxin potency and selectivity. Bioorg Med Chem 17: 5894-5899.
Xu, W., M. Wang, X. Li, R. He, R.B. Ding, J. Bao, D. Zhangsun, and S. Luo. (2025). α-Conotoxin TxIB Reversed Nicotine-Induced Locomotor Sensitization and Nicotine-Enhanced Dopaminergic Activity in Mice. Mar Drugs 23:.